Sulfur metabolism
Source: KEGG, through Pathway Commons. Organism: Homo sapiens.
Linked maps: Glycine, serine and threonine metabolism; Methane metabolism
The pairs below are inferred automatically from reactions and complexes. Any citations are for those, not for the pair itself.

Binary relations derived from the pathway's reactions:
- BPNT1 catalyses a step that precedes the step catalysed by CHST11, PAPSS2, SULT1A1, SULT1A2, SULT1A3, SULT1A4, SULT2B1.
- PAPSS2 catalyses a step that precedes the step catalysed by BPNT1, CHST11; SULT1A1 [PMID 6950087, 8126143, 8697101, 9034160, 9463486, 9566739 and 14 more]; SULT1A2 [PMID 447677, 8697101, 9566739, 9576487, 9668121, 9771708 and 8 more]; SULT1A3 [PMID 3860259, 6139755, 6770210, 6950087, 8126143, 9463486 and 14 more]; SULT1A4 [PMID 6139755, 6770210, 6950087, 9576487, 9668121, 9771708 and 5 more]; SULT2B1 [PMID 2268288, 8185618, 9576487, 9668121, 9771708, 9799594 and 7 more].
- SUOX catalyses a step that precedes the step catalysed by PAPSS2 [PMID 956383, 9668121, 11931637, 12716056, 14729666].
- Phenol is consumed under control of SULT1A1, SULT1A2, SULT1A3, SULT1A4.
- chondroitin D-glucuronate is consumed under control of CHST11.
- 5'-adenylyl sulfate is consumed under control of BPNT1, PAPSS2.
- 3'-phospho-5'-adenylyl sulfate is consumed under control of BPNT1, CHST11, SULT1A2, SULT1A4, SULT2B1; SULT1A1, SULT1A3 [PMID 11425650].
- sulfuric acid is consumed under control of PAPSS2.
- alcohol is consumed under control of SULT2B1.
- sulfurous acid is consumed under control of SUOX.
- Phenol is used to produce adenosine 3',5'-bismonophosphate, aryl sulfate.
- chondroitin D-glucuronate is used to produce adenosine 3',5'-bismonophosphate, chondroitin 4'-sulfate.
- 5'-adenylyl sulfate is used to produce 3'-phospho-5'-adenylyl sulfate.
- 3'-phospho-5'-adenylyl sulfate is used to produce 5'-adenylyl sulfate, adenosine 3',5'-bismonophosphate, alkyl sulfate, aryl sulfate, chondroitin 4'-sulfate.
- sulfuric acid is used to produce 5'-adenylyl sulfate.
- alcohol is used to produce adenosine 3',5'-bismonophosphate, alkyl sulfate.
- sulfurous acid is used to produce hydrogen peroxide, sulfuric acid.
- Each of BPNT1, PAPSS2 controls production of 3'-phospho-5'-adenylyl sulfate, 5'-adenylyl sulfate.
- CHST11 controls production of adenosine 3',5'-bismonophosphate, chondroitin 4'-sulfate.
- Each of SULT1A1, SULT1A3, SULT1A4 controls production of adenosine 3',5'-bismonophosphate, aryl sulfate.
- SULT1A2 controls production of adenosine 3',5'-bismonophosphate; aryl sulfate [PMID 447677].
- SULT2B1 controls production of adenosine 3',5'-bismonophosphate, alkyl sulfate.
- SUOX controls production of hydrogen peroxide [PMID 956383, 16475804, 17459792]; sulfuric acid.
- Each of Phenol, chondroitin D-glucuronate reacts with 3'-phospho-5'-adenylyl sulfate.
- 3'-phospho-5'-adenylyl sulfate reacts with alcohol.

Genes (9): BPNT1, CHST11, PAPSS2, SULT1A1, SULT1A2, SULT1A3, SULT1A4, SULT2B1, SUOX
Small molecules (12): 3'-phospho-5'-adenylyl sulfate; 5'-adenylyl sulfate; Phenol; adenosine 3',5'-bismonophosphate; alcohol; alkyl sulfate; aryl sulfate; chondroitin 4'-sulfate; chondroitin D-glucuronate; hydrogen peroxide; sulfuric acid; sulfurous acid